Data on one enzyme class from the literature (BRENDA) (part 2 of 6)
Reaction: ATP + a long-chain fatty acid + CoA = AMP + diphosphate + an acyl-CoA
Localisation in Rattus norvegicus: microsome [Coleman 1992, Hurtado del Catalfo 1993, Knights 1992, Wanders 1992, Miyazawa 1985, Noy 1985, Reddy 1984, Tanaka 1981, Normann 1981, Tanaka 1979, Marcel 1972, Brugger 2001, Wang 2004]; endoplasmic reticulum [Wanders 1992, Li 2006a]; mitochondrion [Wanders 1992, Miyazawa 1985, Normann 1983, Tanaka 1981, Philipp 1979a, Philipp 1979b, Tanaka 1979, Mashek 2005]; peroxisome [Wanders 1992, Miyazawa 1985]; peroxisome (cytoplasmic side of the peroxisomal membrane) [Mannaerts 1982]; cytosol (ACS1) [Lewin 2001]; endoplasmic reticulum (ACS1) [Lewin 2001]; membrane (mitochondria-associated membrane, ACS1, ACS4) [Lewin 2001]; mitochondrion (mitochondrial membrane, ACS5. ACS1 is not detected in mitochondria) [Lewin 2001]; cytoplasm [Tang 2001]; endoplasmic reticulum (Ad-ACSL-5, long chain acyl-CoA synthetase 5 overexpressed in rat hepatoma McRrdle-RG7777 cells mediated by adenovirus colocalizes to both mitochondria and endoplasmic reticulum) [Mashek 2005]; mitochondrion (ACSl5 is the only isoform of long chain acyl-CoA synthetase partly located on mitochondria. Ad-ACSL-5, long chain acyl-CoA synthetase 5 overexpressed in rat hepatoma McRrdle-RG7777 cells mediated by adenovirus colocalizes to both mitochondria and endoplasmic reticulum) [Mashek 2005]; nucleus [Wang 2004]; plasma membrane [Wang 2004]; membrane [Parkes 2006]; not localized in mitochondrion or plasma membrane [Li 2006a]
Source tissue in Rattus norvegicus: liver [Coleman 1992, Suzuki 1990, Knights 1992, Wanders 1992, Tomoda 1987, Miyazawa 1985, Noy 1985, Mannaerts 1982, Tanaka 1981, Normann 1981, Philipp 1979a, Philipp 1979b, Tanaka 1979, Marcel 1972, Lewin 2001, Parkes 2006, Mashek 2006, Bu 2010, Tuohetahuntila 2015]; adipose tissue [Suzuki 1990]; brain (low activity) [Suzuki 1990]; epididymis [Suzuki 1990]; heart [Suzuki 1990, Normann 1983, Brugger 2001, Durgan 2006]; lung (low activity) [Suzuki 1990, Fujino 1996]; small intestine (low activity) [Suzuki 1990, Fujino 1996]; testis [Hurtado del Catalfo 1993, Tang 2001, Mashek 2006, Song 2007]; hepatocyte [Vanden Heuvel 1991, Li 2006a]; adrenal gland (low activity) [Fujino 1996]; brain (most abundant in) [Fujino 1996]; kidney (low activity) [Fujino 1996]; alveolar cell (type II cell) [Haq 1987]; kidney (glomeruli) [Morisaki 1986]; brain [Reddy 1984, Brugger 2001, Caviglia 2004, Mashek 2006, Song 2007, Li 2006b]; ileum [Brugger 2001]; kidney [Brugger 2001, Mashek 2006]; liver (high expression) [Brugger 2001]; lung [Brugger 2001, Mashek 2006]; Leydig cell [Tang 2001, Li 2006b]; brain (ACSL3 and ACSL6 are the predominant isoforms in brain) [Van Horn 2005]; liver (hepatic ACS-5 mRNA is poorly expressed during fasting and diabetes and strongly induced by carbohydrate refeeding and insulin treatment) [Achouri 2005]; hepatoma cell [Mashek 2005]; McA-RH7777 cell [Mashek 2005]; adipocyte [Wang 2004]; myocardium [Durgan 2006]; adipose tissue (gonadal and inguinal adipose tissue) [Mashek 2006]; adrenal gland [Mashek 2006, Song 2007]; brown adipose tissue [Mashek 2006]; duodenal mucosa [Mashek 2006]; gonad (gonadal adipose tissue) [Mashek 2006]; inguinal canal (inguinal adipose tissue) [Mashek 2006]; not detected in liver [Mashek 2006]; muscle [Mashek 2006]; white adipose tissue [Mashek 2006]; astrocyte [Song 2007]; ovary [Song 2007]; gonad [Li 2006b]; ACSL5 is expressed predominantly in tissues with high rates of triacylglycerol synthesis [Bu 2010]; 3Y1 cell [Kuwata 2014]; fibroblast [Kuwata 2014]; Schwann cell [Hinder 2014]; hepatic stellate cell [Tuohetahuntila 2015]; myotube [Teodoro 2017]; skeletal muscle [Teodoro 2017]
Variants in Rattus norvegicus: G401L (inactive enzyme) [Stinnett 2007]; L399M (no significant alteration of activity compared to the wild type enzyme) [Stinnett 2007]; Q525K (reduced activity) [Stinnett 2007]; S291Y (mutant prefers 20:5 and 22:6 substrates and has an increased Km for ATP) [Stinnett 2007]; siRNA knockdown of ACSL5 in rat primary hepatocytes [Bu 2010]
Subunits in Rattus norvegicus: x * 78177, liver enzyme, caculation from nucleotide sequence [Suzuki 1990]; x * 76000, SDS-PAGE [Tanaka 1981, Tanaka 1979]; SDS-PAGE results in 4 protein components with MW 135000, 115000, 65000 and 55000 [Philipp 1979b]; x * 75000, SDS-PAGE [Hinder 2014]; x * 74000, SDS-PAGE [Tuohetahuntila 2015]
Molecular weight in Rattus norvegicus: 78177 Da (x * 78177, liver enzyme, caculation from nucleotide sequence) [Suzuki 1990]; 76000 Da (x * 76000, SDS-PAGE) [Tanaka 1981, Tanaka 1979]; 250000 Da (aggregates quite readily to form species with MW of over 1 million, gel filtration) [Philipp 1979b]; 80000 Da (SDS-PAGE) [Song 2007]; 64000 Da (SDS-PAGE, only in the brain) [Li 2006b]; 79000 Da (SDS-PAGE) [Li 2006b]
pH optimum in Rattus norvegicus: 8.4 (pristanoyl-CoA formation) [Wanders 1992]; 7.5-8.5 [Fujino 1996]; 8 [Reddy 1984]; 7.4-9.1 [Tanaka 1981]; 7.5-8.3 [Philipp 1979a]
pH range in Rattus norvegicus: 6-9.8 (pH 6: about 50% of maximal activity, pH 8.9: about 60% of maximal activity) [Philipp 1979a]
Temperature optimum in Rattus norvegicus: 45 °C [Reddy 1984]; 7.4-9 °C (ACS1 and ACS4) [Kim 2001]; 7.4-8 °C (ACS5) [Kim 2001]
Thermal stability in Rattus norvegicus: 37 °C (half-life is 26.5 min) [Reddy 1984]; 45 °C (half-life: 3.3 min) [Reddy 1984]; 35 °C (2.5 min: 17-20% loss of activity, 5 min: 33-37% loss of activity, 15 min: 58-59% loss of activity) [Tanaka 1979]; 45 °C (half-life: 15 min) [Marcel 1972]; 43 °C (half-life: about 10 min for ACS1, shorter thah 1 min fpr ACS4 and about 4 min for ACS5) [Kim 2001]; 43 °C (half-life of isoenzyme ACSL6_v1 is 5 min) [Van Horn 2005]; 43 °C (half-life of isoenzyme ACSL6_v2 is 5 min) [Van Horn 2005]
Stability in Rattus norvegicus: 36% loss of activity after freezing and thawing [Reddy 1984]; stable to 24 h dialysis at 0EC, against 50 mM potassium phosphate buffer, pH 7.4, containing 2 mM Triton X-100, 2 mM DTT, 1 mM EDTA [Tanaka 1981]
Storage in Rattus norvegicus: -70°C, stable for at least 4 months [Tanaka 1981, Tanaka 1979]
Cloning in Rattus norvegicus: liver enzyme [Suzuki 1990]; ACS3, one of multiple forms of enzyme in brain, expression in COS cells [Fujino 1996]; expression of ACS-Flag fusion proteins in Escherichia coli [Kim 2001]; expression in Cos-1 cells [Tang 2001]; expression of isoenzyme ACSL6_v1 in Escherichia coli [Van Horn 2005]; expression of isoenzyme ACSL6_v2 in Escherichia coli [Van Horn 2005]; isoforms 1-5 of Rattus norvegicus long chain acyl-CoA synthetase are expressed in Escherichia coli. Specific activities are 1.6-20fold higher than wild-type control strain expressing FadD. Only ACS5 restores growth on oleate as the sole carbon source in Escherichia coli [Caviglia 2004]; isoforms 1-5 of Rattus norvegicus long chain acyl-CoA synthetase are expressed in Escherichia coli. Specific activities are 1.6-20fold higher than wild-type control strain expressing FadD. Only ACS5 restores growth on oleate as the sole carbon source in Escherichia coli fad [Caviglia 2004]; expression of isoenzyme ACS1 in PC12 cells. Overexpression of ACS1 increases the rate of oleic acid internalization by 55%, and arachidonic acid and docosahexaenoic acid uptake is increased by 25%, but there is no significant change in neurite outgrowth [Marszalek 2004]; expression of isoenzyme ACS2 in PC12 cells. Overexpression of ACS2 increases the rate of oleic acid internalization by 90%, arachidonic acid by 115%, docosahexaenoic acid by 70%. ACS2 enhances neurote outgrowth by promoting polyunsaturated fatty acid internalization [Marszalek 2004]; overexpression in PC12 cells [Marszalek 2005]; ectopical overexpression of ACSL5 in rat hepatoma McArdle-RH7777 cells [Mashek 2005]; expressed in rat primary hepatocytes [Li 2006a]; expressed in COS cells [Li 2006b]; ACSl5, quantitative real-time PCR expression analysis [Bu 2010]
Purification in Rattus norvegicus: ACS3, one of multiple forms of enzyme in brain [Fujino 1996]; M2-anti-FLAG agarose column chromatography [Stinnett 2007]
Natural substrates and products in Homo sapiens: ATP + long-chain carboxylic acid + CoA -> ? (essential role in animal cell proliferation) [Tomoda 1991]; the regulation of the FACL3/ACS3 expression by vitamin D3 is mediated by both androgen and androgen receptor, and suggests that increased FACL3/ACS3 expression by vitamin D3 is one of the components associated with antiproliferative effect of 1alpha,25(OH)2D3 in androgen receptor-positive prostate cancer LNCaP cells [Qiao 2004]; ATP + hexadecanoate + CoA -> AMP + diphosphate + hexadecanoyl-CoA [Reinartz 2010]; ATP + acylate + CoA -> AMP + diphosphate + acyl-CoA [Soupene 2010]; ATP + a long-chain fatty acid + CoA -> AMP + diphosphate + a long-chain fatty acyl-CoA [Melton 2013, Klaus 2013]; ATP + a long-chain carboxylate + CoA -> AMP + diphosphate + an acyl-CoA [Liu 2014]; ATP + a long-chain fatty acid + CoA -> AMP + diphosphate + an acyl-CoA [Teodoro 2017]
Substrates and products in Homo sapiens: ATP + palmitate + CoA -> AMP + diphosphate + palmitoyl-CoA [Vessey 2004, Fujimoto 2006, Teodoro 2017]; ATP + fatty acid + dephospho-CoA -> AMP + diphosphate + acyl-dephospho-CoA [Parkes 2006]; ATP + arachidonate + CoA -> AMP + diphosphate + arachidonoyl-CoA [Fraisl 2006, Soupene 2006, Sung 2007]; ATP + lignocerate + CoA -> AMP + diphosphate + lignoceroyl-CoA [Fraisl 2006]; ATP + linoleate + CoA -> AMP + diphosphate + linoleoyl-CoA [Fraisl 2006, Fujimoto 2006]; ATP + oleate + CoA -> AMP + diphosphate + oleoyl-CoA [Fraisl 2006, Fujimoto 2006, Yao 2007, Milger 2006]; ATP + palmitate + CoA -> AMP + diphosphate + palmitoyl-CoA (highest activity on palmitate) [Fraisl 2006]; ATP + laurate + CoA -> AMP + diphosphate + lauroyl-CoA [Fujimoto 2006]; ATP + myristate + CoA -> AMP + diphosphate + myristoyl-CoA [Fujimoto 2006]; ATP + stearate + CoA -> AMP + diphosphate + stearoyl-CoA [Fujimoto 2006]; octanoate and decanoate are ineffective substrates [Fujimoto 2006]; ATP + Bodipy 500/510 C4-C9 + CoA -> ? [Nchoutmboube 2013]
Cofactors in Homo sapiens: ATP [Parkes 2006, Fraisl 2006, Fujimoto 2006, Soupene 2006, Sung 2007, Yao 2007, Milger 2006, Reinartz 2010, Soupene 2010, Melton 2013, Nchoutmboube 2013, Klaus 2013, Liu 2014, Teodoro 2017]
Metals and ions in Homo sapiens: Mg2+ (high affinity triacsin C inhibition of both mitochondrial and microsomal enzyme form requires high concentrations of free Mg2+. Low affinity triacsin C inhibition is also enhanced by low Mg2+) [Vessey 2004]; Mg2+ (required) [Reinartz 2010, Soupene 2010]
Activators (+) in Homo sapiens: specific Gate-domain residues are essential for activity, detailed overview [Soupene 2010]
Inhibitors (-) in Homo sapiens: Triacsins (hierarchy of inhibitory potency in decreasing order: triacsin C, triacsin A, triacsin D/ triacsin B) [Tomoda 1991]; Triacsin C (competitive inhibitor of palmitate binding for microsomal and mitochondrial enzyme, uncompetitive inhibitor versus CoA. Biphasic Dixon plot, a high-affinity site with a Ki of 0.0001 mM accounts for a maximum of 70% of the inhibition. A low affinity site with a Ki of 0.006 mM accounts for a maximum of 30% inhibition) [Vessey 2004]; not inhibited by 4,4,10 beta-trimethyl-trans-decal-3 beta-ol [Fujimoto 2006]; Triacsin C (significant inhibition) [Fujimoto 2006]; Triacsin C (0.02 mM) [Sung 2007]; Triacsin C (95% inhibition at 0.005 mM) [Yao 2007]; an ACSL6 construct with a tag at its C-terminus has a far lower activity than a construct with a tag fused to its N-terminus [Soupene 2010]; Triton X-100 (Inhibition of acyl-CoA formation, inhibits ACSL6 isoform 2 (F-Gate) and its N-terminus truncated version, DELTAN-(F-Gate)) [Soupene 2010]; Triacsin C [Chang 2011]; Triacsin C (i.e. 1-hydroxy-3-(E,E,E-2',4',7'-undecatrienylidine)triazene, potent competitive inhibitor) [Klaus 2013]
Ki in Homo sapiens: biphasic Dixon plot with the inhibitor triacsin C. A high-affinity site with a Ki of 0.0001 mM accounts for a maximum of 70% of the inhibition. A low affinity site with a Ki of 0.006 mM accounts for a maximum of 30% inhibition [Vessey 2004]
Function in Homo sapiens: malfunction (lipid-induced up-regulation of acyl-CoA synthetase 5 promotes hepatocellular apoptosis. High ACSL5 activity results in enhanced caspase-3/7 activity, but is not accompanied by up-regulation of death receptors, DR4, DR5 or TNF-R1) [Reinartz 2010]; metabolism (acyl-CoA synthetase 5 is involved in the activation of long-chain fatty acids for lipid biosynthesis, and it is the only ACSL isoform that is both, located on mitochondria and functionally involved in enterocyte apoptosis. Analysis of regulation of ACSL5 in hepatocellular fatty acid degeneration and its involvement in hepatocyte apoptosis using models of in vitro and in vivo steatosis as well as plasmid-mediated stable gene transfer and RNAi-mediated gene silencing) [Reinartz 2010]; physiological function (ACSL5 plays a role in promoting fatty acid-induced lipoapoptosis in hepatocytes as important mechanism in fatty liver-related disorders) [Reinartz 2010]; long-chain acyl-CoA synthetase member 6, ASCL6, is a form present in the plasma membrane of cells. Splicing events affecting the N-terminus and alternative motifs near the ATP-binding site generate different isoforms of ACSL6. Alternative fatty acid Gate-domain motifs are essential determinants for the activity of the human ACSL6 isoforms, which appear to act as homodimeric enzyme as well as in complex with other spliced forms. The diversity of these enzyme species can produce the variety of acyl-CoA synthetase activities that are necessary to generate and repair the hundreds of lipid species present in membranes. Oligomeric complex fomations and interactions between isoforms, overview. The N-terminal domain is not essential for oligomer formation [Soupene 2010]; physiological function (ACSL3 shRNA, but not ACSL1 shRNA, inhibits the induction of lipid accumulation) [Chang 2011]; isozyme ACSL4, EC 6.2.1.15, overexpression does not affect levels of ACSL3, ACSL1, and ACSL5 [Golej 2011]; FACL3 protein expression and its regulation by 1alpha,25(OH)2D3 and its synthetic analogues EB1089 and CB1093 in prostate cancer cells, overview [Qiao 2011]; physiological function (FACL3 is a critical enzyme for activation of long-chain fatty acids. FACL3-mediated 1alpha,25(OH)2D3 inhibition of fatty acid synthase is associated with many cancers, including prostate cancer) [Qiao 2011]; metabolism (the expression of FATP2 slightly, but reproducibly, increases both C16:0-CoA and C20:4-CoA derived from exogenous fatty acids, the formation of acyl CoA from C18:3 and C22:6 is significant) [Melton 2013]
Function in Homo sapiens: physiological function (the enzyme plays a dual role in the transport and activation of exogenous fatty acids) [Melton 2013]; physiological function (isoform Acsl3 is required to support effective poliovirus replication) [Nchoutmboube 2013]; metabolism (acyl-CoA synthetase 5 plays a key role in fatty acid metabolism. Isoform ACSL5 plays a role in channelling fatty acids towards palmitoylation and other lipid functions with high relevance for cellular behaviour) [Klaus 2013]; malfunction (insights into the pathogenesis of ACSL4-related mental retardation, overview) [Liu 2014]; physiological function (ACSL4 regulates neural development, role of ACSL4 in endosomal trafficking in vivo. ACSL4 is highly expressed in the hippocampus, a structure critical for learning and memory. Recombinant expression of human ACSL4 rescues the endocytic trafficking and neuromuscular junction (NMJ) phenotypes of Drosophila melanogaster enzyme mutants of the homologue dAcsl. The extended presynaptic distribution of Rab11 is completely reversed by both presynaptic and ubiquitous expression of human ACSL4) [Liu 2014]; physiological function (isoform ACSL6 overexpression in human primary myotubes increases phospholipid species and decreases oxidative metabolism) [Teodoro 2017]
Expression in Homo sapiens: up-regulated (lipid-induced up-regulation of acyl-CoA synthetase 5 promotes hepatocellular apoptosis. ACSL5 expression is enhanced in steatotic liver) [Reinartz 2010]; down-regulated (GSK-3beta inhibitors attenuate ACSL3 expression and the lipid accumulation induced by ER stress in HuH-7 cells. shRNA that target GSK-3beta also inhibits the upregulation of ACSL3 and lipid accumulation in HuH-7 and HepG2 cells) [Chang 2011]; up-regulated (expression of ACSL3 is induced by ER stress in HuH-7 cells. shRNA that target GSK-3beta also inhibits the upregulation of ACSL3 and lipid accumulation in HuH-7 and HepG2 cells) [Chang 2011]; up-regulated (FACL3 is upregulated by 1alpha, 25(OH)2D3 at an mRNA and enzyme activity levels in prostate cancer cells, overview) [Qiao 2011]; up-regulated (long chain acyl-CoA synthetase activity is upregulated in poliovirus-infected cells) [Nchoutmboube 2013]; down-regulated (adenocarcinomas with an invasive phenotype and enhanced proliferation show decreased levels of isoform ACSL5) [Klaus 2013]; down-regulated (exercise and fasting decrease isoform ACSL6 mRNA) [Teodoro 2017]; up-regulated (acute lipid ingestion increases the expression of isoform ACSL6) [Teodoro 2017]
Localisation in Homo sapiens: microsome [Vessey 2004, Fraisl 2006]; mitochondrion [Vessey 2004, Fraisl 2006, Reinartz 2010, Golej 2011, Klaus 2013]; membrane [Parkes 2006, Fraisl 2006]; vesicle [Yao 2007]; endoplasmic reticulum [Milger 2006, Chang 2011]; not found at the plasma membrane [Milger 2006]; plasma membrane (isozyme ACSL6) [Soupene 2010]; neuromuscular junction [Liu 2014]; synapse [Liu 2014]
Source tissue in Homo sapiens: blood platelet [Bakken 1989, Bakken 1991]; RAJI cell [Tomoda 1991]; LNCaP cell (FACL3/ACS3 is the dominant isoform of FACL/ACS expressed in LNCaP cells) [Qiao 2004]; prostate cancer cell [Qiao 2004]; liver [Vessey 2004, Reinartz 2010, Chang 2011]; Hep-G2 cell [Parkes 2006, Sung 2007, Reinartz 2010]; testis (exclusively found in testis) [Fraisl 2006]; hepatocyte [Fujimoto 2006]; Huh-7 cell [Fujimoto 2006, Yao 2007, Chang 2011]; brain [Soupene 2006, Liu 2014]; erythrocyte [Soupene 2006]; HEP-3B cell [Sung 2007]; hepatoma cell [Sung 2007, Yao 2007]; SNU-354 cell [Sung 2007]; SNU-368 cell [Sung 2007]; SNU-398 cell [Sung 2007]; SNU-423 cell [Sung 2007]; Caco-2 cell [Milger 2006]; HeLa cell [Milger 2006, Nchoutmboube 2013]; smooth muscle cell (aortic, levels of isozymes ACSL1, ACSL3, and ACSL5, overview) [Golej 2011]; DU-145 cell (low FACT3 expression level) [Qiao 2011]; LNCaP cell [Qiao 2011]; PC-3 cell (low FACT3 expression level) [Qiao 2011]; prostate cancer cell (FACL3 protein expression and its regulation by 1alpha,25(OH)2D3 and its synthetic analogues EB1089 and CB1093 in prostate cancer cells, overview) [Qiao 2011]; HEK-293 cell [Melton 2013]; enterocyte (highest expression level in enterocytes at the villus tip) [Klaus 2013]; small intestine [Klaus 2013]; hippocampus (high expression level of ACSL4) [Liu 2014]; neuron [Liu 2014]; myotube [Teodoro 2017]; skeletal muscle [Teodoro 2017]

Enzyme: EC 6.2.1.3: long-chain-fatty-acid-CoA ligase.
Names used in Rattus norvegicus: LACS [Brugger 2001, Li 2006b]; R-ibuprofenoyl-CoA synthetase [Brugger 2001]; ACS1 [Kim 2001, Lewin 2001, Caviglia 2004, Marszalek 2004]; ACS4 [Kim 2001, Lewin 2001, Caviglia 2004]; ACS5 [Kim 2001, Lewin 2001, Caviglia 2004]; gonadotropin-regulated long chain acyl-CoA synthetase [Tang 2001]; GR-LACS [Tang 2001]; ACSL3 [Van Horn 2005, Mashek 2006]; ACSL6_v1 [Van Horn 2005]; ACSL6_v2 [Van Horn 2005]; ACS-5 [Achouri 2005]; long chain fatty acyl-CoA synthetase 5 [Achouri 2005]; ACS2 [Caviglia 2004, Marszalek 2004]; ACS3 [Caviglia 2004]; FAdD [Caviglia 2004]; long chain acyl-CoA synthetase 1 [Caviglia 2004, Li 2006a]; long chain acyl-CoA synthetase 2 [Caviglia 2004]; long chain acyl-CoA synthetase 3 [Caviglia 2004]; long chain acyl-CoA synthetase 4 [Caviglia 2004, Stinnett 2007]; long chain acyl-CoA synthetase 5 [Caviglia 2004, Mashek 2005]; long-chain acyl-CoA synthetase 6 [Marszalek 2005, Teodoro 2017]; ACSL5 [Mashek 2005, Black 2007, Mashek 2006, Bu 2010]; ACSL [Wang 2004, Durgan 2006, Kuwata 2014]; ACSL1 [Parkes 2006, Li 2006a, Mashek 2006]; acyl-CoA synthetase-1 [Parkes 2006]; long-chain acyl-CoA synthetase [Durgan 2006]; ACSL4 (prefers longer chain polyunsaturated fatty acids as substrates) [Stinnett 2007]; ACSL4 [Black 2007, Mashek 2006, Tuohetahuntila 2015]; acyl-CoA synthetase 4 [Black 2007]; acyl-CoA synthetase 5 [Black 2007]; ACS [Li 2006a]; ACSL6 [Mashek 2006, Teodoro 2017]; long chain acyl-CoA synthetase [Mashek 2006, Li 2006b]; Acyl-CoA synthetase [Song 2007]; lipidosin [Song 2007]; FACS [Li 2006b]; long-chain acyl-CoA synthetase 5 [Bu 2010]; ACSL1 (isoform) [Kuwata 2014, Hinder 2014]; ACSL3 (isoform) [Kuwata 2014]; ACSL4 (isoform) [Kuwata 2014]; Long-chain acyl-coenzyme A synthetase [Kuwata 2014]; long-chain acyl coenzyme A synthetase 1 [Hinder 2014]; long-chain acyl-CoA synthetase 4 [Tuohetahuntila 2015]
Protein in Homo sapiens: heat inactivation does not distinguish between arachidonoyl-CoA synthetase, EC 6.2.1.15, and palmitoyl-CoA synthetase [Bakken 1989]; palmitoyl-CoA synthetase and arachidonoyl-CoA synthetase, EC 6.2.1.5, are not separate enzymes [Bakken 1991]; studied in [Tomoda 1991, Qiao 2004, Vessey 2004, Fujimoto 2006, Chang 2011, Qiao 2011, Melton 2013, Nchoutmboube 2013, Klaus 2013]; ACSL1 (P33121) [Parkes 2006]; ACSBG2 (Q5FVE4) [Fraisl 2006]; ACSL6 (Q9UKU0) [Soupene 2006, Teodoro 2017]; ACSL4 (O60488) [Sung 2007, Liu 2014]; ACSL4 (O60488), ACSL3 (O95573), ACSL1 (P33121) [Yao 2007]; SLC27A4 (Q6P1M0) [Milger 2006]; isozyme ACSL5 [Reinartz 2010]; isozyme ACSL6 [Soupene 2010]; isozymes ACSL1, ACSL3, and ACSL5 [Golej 2011]

References:
[Bakken 1989] Bakken, A.M.; Farstad, M. Identical subcellular distribution of palmitoyl-CoA and arachidonoyl-CoA synthetase activities in human blood platelets (1989), Biochem. J., 261, 71-76.
[Bakken 1991] Bakken, A.M.; Farstad, M.; Holmsen, H. Identity between palmitoyl-CoA synthetase and arachidonoyl-CoA synthetase in human platelets? (1991), Biochem. J., 274, 145-152.
[Coleman 1992] Coleman, R.A.; Rao, P.; Fogelsong, R.J.; Bardes, E.S.G. 2-Bromopalmitoyl-CoA and 2-bromopalmitate: promiscuous inhibitors of membrane-bound enzymes (1992), Biochim. Biophys. Acta, 1125, 203-209.
[Suzuki 1990] Suzuki, H.; Kawarabayashi, Y.; Kondo, J.; Abe, T.; Hishikawa, K.; Kimura, S.; Hashimoto, T.; Yamamoto, T. Structure and regulation of rat long-chain acyl-CoA synthetase (1990), J. Biol. Chem., 265, 8681-8685.
[Hurtado del Catalfo 1993] Hurtado del Catalfo, G.E.; De Gomez Dumm, I.N.T.; Mandon, E.C. Long chain acyl-CoA synthetase of rat testis microsomes. Substrate specificity and hormonal regulation (1993), Biochem. Mol. Biol. Int., 31, 643-649.
[Vanden Heuvel 1991] Vanden Heuvel, J.P.; Kuslikis, B.I.; Shrago, E.; Peterson, R.E. Inhibition of long-chain acyl-CoA synthetase by the peroxisome proliferator perfluorodecanoic acid in rat hepatocytes (1991), Biochem. Pharmacol., 42, 295-302.
[Knights 1992] Knights, K.M.; Jones, M.E. Inhibition kinetics of hepatic microsomal long chain fatty acid-CoA ligase by 2-arylpropionic acid non-steroidal anti-inflammatory drugs (1992), Biochem. Pharmacol., 43, 1465-1471.
[Wanders 1992] Wanders, R.J.A.; Denis, S.; Roermund, C.W.T.; Jakobs, C.; ten Brink, H.J. Characteristics and subcellular localization of pristanoyl-CoA synthetase in rat liver (1992), Biochim. Biophys. Acta, 1125, 274-279.
[Fujino 1996] Fujino, T.; Kang, M.J.; Suzuki, H.; Iijima, H.; Yamamoto, T. Molecular characterization and expression of rat acyl-CoA synthetase 3 (1996), J. Biol. Chem., 271, 16748-16752.
[Tomoda 1991] Tomoda, H.; Igarashi, K.; Cyong, J.C.; Omura, S. Evidence for an essential role of long chain acyl-CoA synthetase in animal cell proliferation. Inhibition of long chain acyl-CoA synthetase by triacsins caused inhibition of Raji cell proliferation (1991), J. Biol. Chem., 266, 4214-4219.
[Tomoda 1987] Tomoda, H.; Igarashi, K.; Omura, S. Inhibition of acyl-CoA synthetase by triacsins (1987), Biochim. Biophys. Acta, 921, 595-598.
[Haq 1987] Haq, R.U.; Tsao, F.; Shrago, E. Activity of long chain acyl-CoA synthetase in isolated alveolar type II cells (1987), Biochim. Biophys. Acta, 918, 36-39.
[Morisaki 1986] Morisaki, N.; Kanzaki, T.; Saito, Y.; Yoshida, S. Fatty acid specificity of acyl-CoA synthetase in rat glomeruli (1986), Biochim. Biophys. Acta, 875, 311-315.
[Miyazawa 1985] Miyazawa, S.; Hashimoto, T.; Yokota, S. Identity of long-chain acyl-coenzyme A synthetase of microsomes, mitochondria, and peroxisomes in rat liver (1985), J. Biochem., 98, 723-733.
[Noy 1985] Noy, N.; Zakim, D. Substrate specificity of fatty-acyl-CoA ligase in liver microsomes (1985), Biochim. Biophys. Acta, 833, 239-244.
[Reddy 1984] Reddy, T.S.; Sprecher, H.; Bazan, N.G. Long-chain acyl-coenzyme A synthetase from rat liver brain microsomes. Kinetic studies using [1-14C]docosahexaenoic acid substrate (1984), Eur. J. Biochem., 145, 21-29.
[Normann 1983] Normann, P.T.; Norseth, J.; Flatmark, T. Acyl-CoA synthetase activity of rat heart mitochondria. Substrate specificity with special reference to very-long-chain and isomeric fatty acids (1983), Biochim. Biophys. Acta, 752, 474-481.
[Mannaerts 1982] Mannaerts, G.P.; Van Veldhoven, P.; Van Broekhoven, A.; Vanderbroek, C.; Debeer, L.J. Evidence that peroxisomal acyl-CoA synthetase is located at the cytoplasmic side of the peroxisomal membrane (1982), Biochem. J., 204, 17-23.
[Tanaka 1981] Tanaka, T.; Hosaka, K.; Numa, S. Long-chain acyl-CoA synthetase from rat liver (1981), Methods Enzymol., 71, 334-341.
[Normann 1981] Normann, P.T.; Thomassen, M.S.; Christiansen, E.N.; Flatmark, T. Acyl-CoA synthetase activity of rat liver microsomes. Substrate specificity with special reference to very-long-chain and isomeric fatty acids (1981), Biochim. Biophys. Acta, 664, 416-427.
[Philipp 1979a] Philipp, D.P.; Parsons, P. Kinetic characterization of long chain fatty acyl coenzyme A ligase from rat liver mitochondria (1979), J. Biol. Chem., 254, 10785-10790.
[Philipp 1979b] Philipp, D.P.; Parsons, P. Isolation and purification of long chain fatty acyl coenzyme A ligase from rat liver mitochondria (1979), J. Biol. Chem., 254, 10776-10784.
[Tanaka 1979] Tanaka, T.; Hosaka, M.; Hoshimaru, M.; Numa, S. Purification and properties of long-chain acyl-coenzyme -A synthetase from rat liver (1979), Eur. J. Biochem., 98, 165-172.
[Marcel 1972] Marcel, Y.L.; Suzue, G. Kinetic studies on the specificity of long chain acyl coenzyme A synthetase from rat liver microsomes (1972), J. Biol. Chem., 247, 4433-4436.
[Brugger 2001] Brugger, R.; Reichel, C.; Garcia Alia, B.; Brune, K.; Yamamoto, T.; Tegeder, I.; Geissinger, G. Expression of rat liver long-chain acyl-CoA synthetase and characterization of its role in the metabolism of R-ibuprofen and other fatty acid-like xenobiotics (2001), Biochem. Pharmacol., 61, 651-656.
[Kim 2001] Kim, J.H.; Lewin, T.M.; Coleman, R.A. Expression and characterization of recombinant rat acyl-CoA synthetases 1, 4, and 5: selective inhibition by triacsin C and thiazolidinediones (2001), J. Biol. Chem., 276, 24667-24673.
[Lewin 2001] Lewin, T.M.; Kim, J.H.; Granger, D.A.; Vance, J.E.; Coleman, R.A. Acyl-CoA synthetase isoforms 1, 4, and 5 are present in different subcellular membranes in rat liver and can be inhibited independently (2001), J. Biol. Chem., 276, 24674-24679.
[Tang 2001] Tang, P.Z.; Tsai-Morris, C.H.; Dufau, M.L. Cloning and characterization of a hormonally regulated rat long chain acyl-CoA synthetase (2001), Proc. Natl. Acad. Sci. USA, 98, 6581-6586.
[Qiao 2004] Qiao, S.; Tuohimaa, P. The role of long-chain fatty-acid-CoA ligase 3 in vitamin D3 and androgen control of prostate cancer LNCaP cell growth (2004), Biochem. Biophys. Res. Commun., 319, 358-368.
[Van Horn 2005] Van Horn, C.G.; Caviglia, J.M.; Li, L.O.; Wang, S.; Granger, D.A.; Coleman, R.A. Characterization of recombinant long-chain rat acyl-CoA synthetase isoforms 3 and 6: identification of a novel variant of isoform 6 (2005), Biochemistry, 44, 1635-1642.
[Achouri 2005] Achouri, Y.; Hegarty, B.D.; Allanic, D.; Becard, D.; Hainault, I.; Ferre, P.; Foufelle, F. Long chain fatty acyl-CoA synthetase 5 expression is induced by insulin and glucose: involvement of sterol regulatory element-binding protein-1c (2005), Biochimie, 87, 1149-1155.
[Vessey 2004] Vessey, D.A.; Kelley, M.; Warren, R.S. Characterization of triacsin C inhibition of short-, medium-, and long-chain fatty acid: CoA ligases of human liver (2004), J. Biochem. Mol. Toxicol., 18, 100-106.
[Caviglia 2004] Caviglia, J.M.; Li, L.O.; Wang, S.; DiRusso, C.C.; Coleman, R.A.; Lewin, T.M. Rat long chain acyl-CoA synthetase 5, but not 1, 2, 3, or 4, complements Escherichia coli fadD (2004), J. Biol. Chem., 279, 11163-11169.
[Marszalek 2004] Marszalek, J.R.; Kitidis, C.; Dararutana, A.; Lodish, H.F. Acyl-CoA synthetase 2 overexpression enhances fatty acid internalization and neurite outgrowth (2004), J. Biol. Chem., 279, 23882-23891.
[Marszalek 2005] Marszalek, J.R.; Kitidis, C.; Dirusso, C.C.; Lodish, H.F. Long-chain acyl-CoA synthetase 6 preferentially promotes DHA metabolism (2005), J. Biol. Chem., 280, 10817-10826.
[Mashek 2005] Mashek, D.G.; McKenzie, M.A.; Van Horn, C.G.; Coleman, R.A. Rat long chain acyl-CoA synthetase 5 increases fatty acid uptake and partitioning to cellular triacylglcyerol in McArdle-RH7777 cells (2005), J. Biol. Chem., 281, 945-950.
[Wang 2004] Wang, Y.L.; Guo, W.; Zang, Y.; Yaney, G.C.; Vallega, G.; Getty-Kaushik, L.; Pilch, P.; Kandror, K.; Corkey, B.E. Acyl coenzyme a synthetase regulation: putative role in long-chain acyl coenzyme a partitioning (2004), Obes. Res., 12, 1781-1788.
[Parkes 2006] Parkes, H.A.; Preston, E.; Wilks, D.; Ballesteros, M.; Carpenter, L.; Wood, L.; Kraegen, E.W.; Furler, S.M.; Cooney, G.J. Overexpression of acyl-CoA synthetase-1 increases lipid deposition in hepatic (HepG2) cells and rodent liver in vivo (2006), Am. J. Physiol. Endocrinol. Metab., 291, E737-E744.
[Durgan 2006] Durgan, D.J.; Smith, J.K.; Hotze, M.A.; Egbejimi, O.; Cuthbert, K.D.; Zaha, V.G.; Dyck, J.R.; Abel, E.D.; Young, M.E. Distinct transcriptional regulation of long-chain acyl-CoA synthetase isoforms and cytosolic thioesterase 1 in the rodent heart by fatty acids and insulin (2006), Am. J. Physiol. Heart Circ. Physiol., 290, H2480-H2497.
[Fraisl 2006] Fraisl, P.; Tanaka, H.; Forss-Petter, S.; Lassmann, H.; Nishimune, Y.; Berger, J. A novel mammalian bubblegum-related acyl-CoA synthetase restricted to testes and possibly involved in spermatogenesis (2006), Arch. Biochem. Biophys., 451, 23-33.
[Stinnett 2007] Stinnett, L.; Lewin, T.M.; Coleman, R.A. Mutagenesis of rat acyl-CoA synthetase 4 indicates amino acids that contribute to fatty acid binding (2007), Biochim. Biophys. Acta, 1771, 119-125.
[Black 2007] Black, P.N.; DiRusso, C.C. Yeast acyl-CoA synthetases at the crossroads of fatty acid metabolism and regulation (2007), Biochim. Biophys. Acta, 1771, 286-298.
[Fujimoto 2006] Fujimoto, Y.; Onoduka, J.; Homma, K.J.; Yamaguchi, S.; Mori, M.; Higashi, Y.; Makita, M.; Kinoshita, T.; Noda, J.; Itabe, H.; Takanoa, T. Long-chain fatty acids induce lipid droplet formation in a cultured human hepatocyte in a manner dependent of acyl-CoA synthetase (2006), Biol. Pharm. Bull., 29, 2174-2180.
[Soupene 2006] Soupene, E.; Kuypers, F.A. Multiple erythroid isoforms of human long-chain acyl-CoA synthetases are produced by switch of the fatty acid gate domains (2006), BMC Mol. Biol., 7, 21.
[Sung 2007] Sung, Y.K.; Park, M.K.; Hong, S.H.; Hwang, S.Y.; Kwack, M.H.; Kim, J.C.; Kim, M.K. Regulation of cell growth by fatty acid-CoA ligase 4 in human hepatocellular carcinoma cells (2007), Exp. Mol. Med., 39, 477-482.
[Li 2006a] Li, L.O.; Mashek, D.G.; An, J.; Doughman, S.D.; Newgard, C.B.; Coleman, R.A. Overexpression of rat long chain acyl-coa synthetase 1 alters fatty acid metabolism in rat primary hepatocytes (2006), J. Biol. Chem., 281, 37246-37255.
[Yao 2007] Yao, H.; Ye, J. Long chain acyl-CoA synthetase 3-mediated phosphatidylcholine synthesis is required for assembly of very low density lipoproteins in human hepatoma Huh7 cells (2007), J. Biol. Chem., 283, 849-854.
[Milger 2006] Milger, K.; Herrmann, T.; Becker, C.; Gotthardt, D.; Zickwolf, J.; Ehehalt, R.; Watkins, P.A.; Stremmel, W.; Fuellekrug, J. Cellular uptake of fatty acids driven by the ER-localized acyl-CoA synthetase FATP4 (2006), J. Cell Sci., 119, 4678-4688.
[Mashek 2006] Mashek, D.G.; Li, L.O.; Coleman, R.A. Rat long-chain acyl-CoA synthetase mRNA, protein, and activity vary in tissue distribution and in response to diet (2006), J. Lipid Res., 47, 2004-2010.
[Song 2007] Song, S.Y.; Kato, C.; Adachi, E.; Moriya-Sato, A.; Inagawa-Ogashiwa, M.; Umeda, R.; Hashimoto, N. Expression of an acyl-CoA synthetase, lipidosin, in astrocytes of the murine brain and its up-regulation during remyelination following cuprizone-induced demyelination (2007), J. Neurosci. Res., 85, 3586-3597.
[Li 2006b] Li, J.; Sheng, Y.; Tang, P.Z.; Tsai-Morris, C.H.; Dufau, M.L. Tissue-cell- and species-specific expression of gonadotropin-regulated long chain acyl-CoA synthetase (GR-LACS) in gonads, adrenal and brain. Identification of novel forms in the brain (2006), J. Steroid Biochem. Mol. Biol., 98, 207-217.
[Reinartz 2010] Reinartz, A.; Ehling, J.; Leue, A.; Liedtke, C.; Schneider, U.; Kopitz, J.; Weiss, T.; Hellerbrand, C.; Weiskirchen, R.; Knuechel, R.; Gassler, N. Lipid-induced up-regulation of human acyl-CoA synthetase 5 promotes hepatocellular apoptosis (2010), Biochim. Biophys. Acta, 1801, 1025-1035.
[Soupene 2010] Soupene, E.; Dinh, N.P.; Siliakus, M.; Kuypers, F.A. Activity of the acyl-CoA synthetase ACSL6 isoforms: role of the fatty acid Gate-domains (2010), BMC Biochem., 11, 18.
[Chang 2011] Chang, Y.S.; Tsai, C.T.; Huangfu, C.A.; Huang, W.Y.; Lei, H.Y.; Lin, C.F.; Su, I.J.; Chang, W.T.; Wu, P.H.; Chen, Y.T.; Hung, J.H.; Young, K.C.; Lai, M.D. ACSL3 and GSK-3beta are essential for lipid upregulation induced by endoplasmic reticulum stress in liver cells (2011), J. Cell. Biochem., 112, 881-893.
[Bu 2010] Bu, S.Y.; Mashek, D.G. Hepatic long-chain acyl-CoA synthetase 5 mediates fatty acid channeling between anabolic and catabolic pathways (2010), J. Lipid Res., 51, 3270-3280.
[Golej 2011] Golej, D.L.; Askari, B.; Kramer, F.; Barnhart, S.; Vivekanandan-Giri, A.; Pennathur, S.; Bornfeldt, K.E. Long-chain acyl-CoA synthetase 4 modulates prostaglandin E2 release from human arterial smooth muscle cells (2011), J. Lipid Res., 52, 782-793.
[Qiao 2011] Qiao, S.; Tuohimaa, P. Expression and vitamin D3 regulation of long-chain fatty-acid-CoA ligase 3 in human prostate cancer cells (2011), Prostaglandins Leukot. Essent. Fatty Acids, 84, 19-23.
[Melton 2013] Melton, E.M.; Cerny, R.L.; DiRusso, C.C.; Black, P.N. Overexpression of human fatty acid transport protein 2/very long chain acyl-CoA synthetase 1 (FATP2/Acsvl1) reveals distinct patterns of trafficking of exogenous fatty acids (2013), Biochem. Biophys. Res. Commun., 440, 743-748.
[Kuwata 2014] Kuwata, H.; Yoshimura, M.; Sasaki, Y.; Yoda, E.; Nakatani, Y.; Kudo, I.; Hara, S. Role of long-chain acyl-coenzyme A synthetases in the regulation of arachidonic acid metabolism in interleukin 1beta-stimulated rat fibroblasts (2014), Biochim. Biophys. Acta, 1841, 44-53.
[Nchoutmboube 2013] Nchoutmboube, J.A.; Viktorova, E.G.; Scott, A.J.; Ford, L.A.; Pei, Z.; Watkins, P.A.; Ernst, R.K.; Belov, G.A. Increased long chain acyl-CoA synthetase activity and fatty acid import is linked to membrane synthesis for development of picornavirus replication organelles (2013), PLoS Pathog., 9, e1003401.
[Klaus 2013] Klaus, C.; Jeon, M.K.; Kaemmerer, E.; Gassler, N. Intestinal acyl-CoA synthetase 5: activation of long chain fatty acids and behind (2013), World J. Gastroenterol., 19, 7369-7373.
[Hinder 2014] Hinder, L.; Figueroa-Romero, C.; Pacut, C.; Hong, Y.; Vivekanandan-Giri, A.; Pennathur, S.; Feldman, E. Long-chain acyl coenzyme a synthetase 1 overexpression in primary cultured Schwann cells prevents long chain fatty acid-induced oxidative stress and mitochondrial dysfunction (2014), Antioxid. Redox Signal., 21, 588-600 .
[Tuohetahuntila 2015] Tuohetahuntila, M.; Spee, B.; Kruitwagen, H.S.; Wubbolts, R.; Brouwers, J.F.; van de Lest, C.H.; Molenaar, M.R.; Houweling, M.; Helms, J.B.; Vaandrager, A.B. Role of long-chain acyl-CoA synthetase 4 in formation of polyunsaturated lipid species in hepatic stellate cells (2015), Biochim. Biophys. Acta, 1851, 220-230 .
[Liu 2014] Liu, Z.; Huang, Y.; Hu, W.; Huang, S.; Wang, Q.; Han, J.; Zhang, Y.Q. dAcsl, the Drosophila ortholog of acyl-CoA synthetase long-chain family member 3 and 4, inhibits synapse growth by attenuating bone morphogenetic protein signaling via endocytic recycling (2014), J. Neurosci., 34, 2785-2796 .
[Teodoro 2017] Teodoro, B.G.; Sampaio, I.H.; Bomfim, L.H.; Queiroz, A.L.; Silveira, L.R.; Souza, A.O.; Fernandes, A.M.; Eberlin, M.N.; Huang, T.Y.; Zheng, D.; Neufer, P.D.; Cortright, R.N.; Alberici, L.C. Long-chain acyl-CoA synthetase 6 regulates lipid synthesis and mitochondrial oxidative capacity in human and rat skeletal muscle (2017), J. Physiol., 595, 677-693 .